GARIN1B (Homo sapiens): relations recorded in Comparative Toxicogenomics Database
Pathway Commons computed the links between genes from records about chemicals. Many just mean that two genes share a chemical or a treatment in the cited papers.

GARIN1B has its expression controlled by NOG [PMID 27188386].
GARIN1B is affected by (-)-demecolcine [PMID 23649840]; 3,3',5,5'-tetrabromobisphenol A [PMID 33476716]; 5-aza-2'-deoxycytidine [PMID 23300844]; N(alpha)-methyl-L-tryptophan [PMID 31054353]; Resveratrol [PMID 23557933]; Vincristine [PMID 23649840]; aristolochic acid A [PMID 33212167]; benzo[a]pyrene [PMID 27901495]; bis(2-ethylhexyl) phthalate [PMID 31163220]; butanal [PMID 26079696]; carbamazepine [PMID 25979313]; cisplatin [PMID 23300844]; dorsomorphin [PMID 27188386]; panobinostat [PMID 26272509]; phenylmercury acetate [PMID 26272509, 27188386]; propanal [PMID 26079696]; silicon dioxide [PMID 23806026]; testosterone [PMID 33359661]; trichostatin A [PMID 24935251, 26272509, 27188386]; valproic acid [PMID 17292431, 23179753, 24383497, 24935251, 25979313, 26272509 and 2 more].